iECIAI1_1343: penicillin breakdown
Organism: Escherichia coli IAI1
3 reactions and 5 genes.
The model file names no subsystems; reactions are grouped by the subsystem or pathway that their identifiers have in BiGG, VMH, KEGG or MetaCyc, so a group may be only a fragment of its pathway.

reaction | equation | compartment | EC | gene rule | PMID
Penicillin transport via outer membrane porin | Penicillin G C16H18N2O4S [extracellular space] <-> Penicillin G C16H18N2O4S [periplasm] | several | - | phoE or ompF or ompN or ompC | -
Penicillin Amidase | H2O + Penicillin G C16H18N2O4S <-> 6 Aminopenicillanic acid C8H12N2O3S + Phenylacetic acid | periplasm | 3.5.1.11 | ECIAI1_4561 | -
6 aminopenicillanic acid transport via outer membrane porin | 6 Aminopenicillanic acid C8H12N2O3S [extracellular space] <-> 6 Aminopenicillanic acid C8H12N2O3S [periplasm] | several | - | phoE or ompF or ompN or ompC | -

Genes: phoE, ompF, ompN, ompC, ECIAI1_4561